Reaction: N-acetyl-D-glucosamine [side 1] = N-acetyl-D-glucosamine [side 2]
Mass and charge balanced. Transport between compartments.

The same reaction in each source database:
- BiGG: N-Acetyl-D-glucosamine [cytosol] = N-Acetyl-D-glucosamine [lysosome]
- BiGG: N-Acetyl-D-glucosamine [periplasm] = N-Acetyl-D-glucosamine [extracellular]
- BiGG: N-Acetyl-D-glucosamine [extracellular] = N-Acetyl-D-glucosamine [cytosol]
- BiGG: N-Acetyl-D-glucosamine [model boundary] = N-Acetyl-D-glucosamine [cytosol]
- BiGG: N-Acetyl-D-glucosamine [model boundary] = N-Acetyl-D-glucosamine [extracellular]
- BiGG: N-Acetyl-D-glucosamine [endoplasmic reticulum] = N-Acetyl-D-glucosamine [cytosol]
- BiGG: N-Acetyl-D-glucosamine [endoplasmic reticulum] = N-Acetyl-D-glucosamine [lysosome]
- ModelSEED: N-Acetyl-D-glucosamine [inside] = N-Acetyl-D-glucosamine [outside]
- VMH: N-acetyl-D-glucosamine [extracellular] => N-acetyl-D-glucosamine [periplasm]
- VMH: N-acetyl-D-glucosamine [lysosome] => N-acetyl-D-glucosamine [cytosol]
- VMH: N-acetyl-D-glucosamine [cytosol] => N-acetyl-D-glucosamine [endoplasmic reticulum]
- VMH: N-acetyl-D-glucosamine [lysosome] => N-acetyl-D-glucosamine [endoplasmic reticulum]

Names: N-acetyl-glucosamine lysosomal efflux; N-Acetyl-D-glucosamine transport via diffusion (extracellular to periplasm); N-Acetyl-D-glucosamine transport(via diffusion); DM acgam; N-Acetyl-D-glucosamine exchange; Postulated transport reaction; Transport Reaction; ACGAtex; N-Acetyl-D-glucosamine transport via diffusion

Source identifiers: BiGG ACGAMtly, BiGG ACGAtex, BiGG ACGAtex_1, BiGG DM_acgam_c, BiGG EX_acgam_e, BiGG r0908, BiGG r0909, ModelSEED rxn08042, VMH ACGAMtex, VMH ACGAMtly, VMH r0908, VMH r0909
MetaNetX MNXR192633
